SAE1
Organism: Homo sapiens

Complexes listed under this subunit:
- SAE1 x2 [PDB; PDB:8vy5]
- SAE1/SAE2 complex: SAE1 x2, UBA2 x2 [CORUM, Compleat, ComplexPortal, PDB, SIGNOR, hu.MAP, hu.MAP2; PMID 9312010, 9920803, 14755292, 19352404; PDB:1y8q, PDB:6cwz, PDB:6cwy]